Galnt13 (MGI:MGI:2139447)
Organism: Mus musculus
Type: Gene Ontology causal activity model

Annotated activities:
- Galnt13 acts causally upstream of or within protein O-linked glycosylation [direct assay: PMID 12407114]
- Galnt13 has polypeptide N-acetylgalactosaminyltransferase activity [direct assay: PMID 12407114]